PSEUDOXANTHOMA ELASTICUM, MODIFIER OF SEVERITY OF
Organism: Homo sapiens
Source: DisGeNet, disease

Members (3):
ABCC6, XYLT1, XYLT2